Organism: Desulfitobacterium hafniense (strain Y51)

Sub-pathway: (S)-tetrahydrodipicolinate from L-aspartate
Step 4 of 4: 4-hydroxy-tetrahydrodipicolinate reductase, gene dapB (DSY2503), UniProt Q24UK0, EC 1.17.1.8
  (S)-2,3,4,5-tetrahydrodipicolinate + NAD(+) + H2O = (2S,4S)-4-hydroxy-2,3,4,5-tetrahydrodipicolinate + NADH + H(+) [RHEA:35323]
  (S)-2,3,4,5-tetrahydrodipicolinate + NADP(+) + H2O = (2S,4S)-4-hydroxy-2,3,4,5-tetrahydrodipicolinate + NADPH + H(+) [RHEA:35331]
  Location: Cytoplasm
  Function: Catalyzes the conversion of 4-hydroxy-tetrahydrodipicolinate (HTPA) to tetrahydrodipicolinate.
  Evidence for the pathway: by sequence model

Sub-pathway: LL-2,6-diaminopimelate from (S)-tetrahydrodipicolinate (aminotransferase route)
Step 1 of 1: LL-diaminopimelate aminotransferase, gene dapL (DSY3402), UniProt Q24S01, EC 2.6.1.83
  (2S,6S)-2,6-diaminopimelate + 2-oxoglutarate = (S)-2,3,4,5-tetrahydrodipicolinate + L-glutamate + H2O + H(+) [RHEA:23988]
  Cofactors: pyridoxal 5'-phosphate
  Evidence for the pathway: by sequence model

Pathway: L-lysine biosynthesis via DAP pathway (amino-acid biosynthesis) in Desulfitobacterium hafniense (strain Y51).
